Core mechanisms of secondary bile acids and trimethylamine N-oxide (TMAO) driving CAC progression
Gut microbial metabolites in inflammation-associated colorectal cancer: mechanisms and therapeutic implications. Yafang Li, et al. Front Microbiol. 2026 May 01;17(NA). PMC13176243, F2

Core mechanisms of secondary bile acids and trimethylamine N-oxide (TMAO) driving CAC progression. (A) Secondary bile acids, produced by gut microbiota including Firmicutes and Actinobacteria, regulate CAC progression through distinct pathways: deoxycholic acid (DCA) activates the Takeda G protein-coupled receptor 5 (TGR5) and disrupts the E-cadherin/β-catenin complex, inducing nuclear translocation of nuclear factor κB (NF-κB) and β-catenin/T cell factor (TCF)/lymphoid enhancer-binding factor (LEF). This upregulates pro-inflammatory cytokines (IL-1β, IL-6, TNF-α) and oncogenes [Urokinase-type plasminogen activator receptor (uPAR), Cyclin D1], exacerbating colitis and promoting tumorigenesis. Lithocholic acid (LCA) induces accumulation of ROS, causing DNA damage and activating Wnt signaling via inhibition of glycogen synthase kinase-3β (GSK-3β). Subsequent nuclear β-catenin activity drives expression of c-Myc, Cyclin D1, and Lgr5, disrupting intestinal barrier integrity and accelerating CAC progression. UDCA exerts a modulatory role: TGR5-mediated cAMP/PKA signaling induces Yes-associated protein (YAP) phosphorylation, suppressing downstream target genes [connective tissue growth factor (CTGF), cysteine-rich angiogenic inducer 61 (CYR61), and baculoviral IAP repeat containing 5 (BIRC5)] to affect cell survival and proliferation; meanwhile, it antagonizes DNA damage through Nrf2 and ROS signaling, thereby inhibiting CAC development. (B) TMAO, metabolized by Anaerococcus and Clostridium, promotes CAC through multiple oncogenic pathways: TMAO inhibits mitochondrial electron transport chain activity and promotes ROS production, activating NF-κB to drive expression of pro-inflammatory cytokines (IL-1β, IL-6, TNF-α) and sustain chronic inflammation. It also activates AMP-activated protein kinase (AMPK) and phosphoinositide 3-kinase (PI3K)/Ak strain transforming (Akt)/mammalian target of rapamycin (mTOR) signaling, upregulates c-Myc and hypoxia-inducible factor-1α (HIF-1α) to induce the Warburg effect, enabling metabolic reprogramming and facilitating rapid tumor cell proliferation in CAC. Created with Adobe Illustrator

Automatic matches of the figure's words to Homo sapiens gene names (unchecked): CDH1, CTNNB1, LEP, MTOR, BIRC5, LGR5
